Organism: Bacteroidaceae
Source: RegPrecise 3
Regulator type: Transcription factor
Regulation mode: repressor
Genomes: Bacteroides thetaiotaomicron VPI-5482 (11 genes); Bacteroides ovatus ATCC 8483 (10 genes); Bacteroides eggerthii DSM 20697 (10 genes)
Most common sites: CAATATGTATATACATATAG, TTATATGTTCAGACATACTA, TAGTATGTCTGAACATATAA, TTATATGTTCATACATACTT, AAGTATGTATGAACATATAA, AACTATGTATGAACATGATG

Regulated gene orthologs, most conserved first:
- susC_Man-1 (TonB-dependent outer membrane transporter of mannan oligomers): 3 of 3 genomes (BT2107, BACOVA_03253, BACEGG_01988)
- susD_Man-1 (Outer membrane polysaccharide binding protein for mannan oligomers): 3 of 3 genomes (BT2108, BACOVA_03254, BACEGG_01989)
- manA (putative alpha-1,2-mannosidase): 3 of 3 genomes (BT2111, BACOVA_03258, BACEGG_01991)
- manP (Predicted mannose transporter, FucP family): 3 of 3 genomes (BT2106, BACOVA_03259, BACEGG_01993)
- manR (Predicted transcriptional regulator of Mannose utilization, GntR family): 3 of 3 genomes (BT2103, BACOVA_03251, BACEGG_01984)
- pmi (Mannose-6-phosphate isomerase (EC 5.3.1.8)): 2 of 3 genomes (BACOVA_03250, BACEGG_01985)
- manK (predicted mannose kinase, ROK family): 2 of 3 genomes (BACOVA_03252, BACEGG_01986)
- PS51257 (PROKAR_LIPOPROTEIN): 2 of 3 genomes (BACOVA_03255, BACEGG_01990)
- GH43 (Glycosyl hydrolases family 43): 1 of 3 genomes (BT2112)
- GH38 (Glycosyl hydrolases family 38, putative Alpha-mannosidase): 1 of 3 genomes (BT2113)
- pmi-manK (Mannose-6-phosphate isomerase (EC 5.3.1.8) / predicted mannose kinase, ROK family): 1 of 3 genomes (BT2104)
- PF03663 (Glycoside hydrolase, family 76): 1 of 3 genomes (BACOVA_03256)

Regulog: ManR - Bacteroidaceae
Biological process: Mannose utilization; Mannosides utilization
Effector: Mannose
Regulator family: GntR/Others
